Regulatory network of important genes involved in EBV-dependent NPC
Meta-analysis of nasopharyngeal carcinoma microarray data explores mechanism of EBV-regulated neoplastic transformation. Xia Chen, et al. BMC Genomics. 2008;9:322-322. PMC2491640, F5

Regulatory network of important genes involved in EBV-dependent NPC. The genes circled in yellow represent the meta-A genes involved in different life cycles of EBV. Those circled in blue represent the meta-B genes found in EBV+-tumors. Those circled in green are three genes in common between meta-A genes and meta-B genes. The area shadowed in gray on the lower left shows the BZLF1 pathway in latent and lytic replication. The dotted rectangle shows the common DEK/E2F pathway. The genes, framed in rectangle, were up-regulated during latency while down-regulated in lytic proliferation. And the green dashed lines represent the circuit of the transcriptional association of SP1, IMPDH2, CD9 and EGR1.

Possible Homo sapiens genes, matched automatically to the figure's text: EMP3, CD9, JAK3, PTMA, GADD45A, JUNB, EGFR, SP1, TKT, STAT3, FOS, CDKN1A, KMO, CDK2, MMP9, PBX2, HOXA9, DEK, CDX2, MEIS1, IMPDH2, DAXX, PSPH, MAP3K5
